Reaction: (2E,5E)-dodeca-2,5-dienoyl-CoA + H2O = (3R)-hydroxy-5-trans-dodecenoyl-CoA
Mass and charge balanced.

The same reaction in each source database:
- MetaCyc: (3R)-hydroxy-5-trans-dodecenoyl-CoA <= (2E,5E)-dodeca-2,5-dienoyl-CoA + H2O
- ModelSEED: (3R)-hydroxy-5-trans-dodecenoyl-CoA = H2O + (2E,5E)-dodeca-2,5-dienoyl-CoA

Names: enoyl-CoA hydratase 2
EC numbers: 4.2.1.119 (enoyl-CoA hydratase 2)
Source identifiers: MetaCyc RXN-14801, ModelSEED rxn47453
MetaNetX MNXR118939
